Organism: Mus musculus

Components:
Rsph3a (Radial spoke head protein 3 homolog A, UniProt Q3UFY4)
Cyb5d1 (Cytochrome b5 domain-containing protein 1, UniProt Q5NCY3)
Cfap206 (Cilia- and flagella-associated protein 206, UniProt Q6PE87)
Dnajb13 (DnaJ homolog subfamily B member 13, UniProt Q80Y75)
Rsph4a (Radial spoke head protein 4 homolog A, UniProt Q8BYM7), 2 copies
Rsph1 (Radial spoke head 1 homolog, UniProt Q8VIG3), 2 copies
Nme5 (Nucleoside diphosphate kinase 5, UniProt Q99MH5)
Dynll2 (Dynein light chain 2, cytoplasmic, UniProt Q9D0M5)
Rsph14 (Radial spoke head 14 homolog, UniProt Q9D3W1)
Dydc1 (DPY30 domain-containing protein 1, UniProt Q9D9T0)
Rsph9 (Radial spoke head protein 9 homolog, UniProt Q9D9V4), 2 copies
Rsph3b (Radial spoke head protein 3 homolog B, UniProt Q9DA80), 2 copies
Ropn1l (Ropporin-1-like protein, UniProt Q9EQ00)

PDB structures: 7dmp
EMDB maps: EMD-30766
Evidence: biological system reconstruction evidence based on inference from background scientific knowledge used in manual assertion (ECO:0005547)
References: PMID 34871179, PMID 36417862, PMID 33852348

Complex: Radial spoke complex, ciliiar variant
Complex Portal accession: CPX-8161
Also called: RS1 complex

Mechanochemical signal transducer acting between the central pair of microtubules and dyneins in motile cilia and flagella to modulates the beat frequency, amplitude, and waveform of their movement. The majority of motile cilia and flagella are composed of an array of microtubules, typically arranged in in nine doublet pairs around the central pair (the 9+2 axoneme). Each 96-nm-long axonemal unit contains three radical spokes, RS1, RS2, and RS3 which each maintain a T-shaped morphology

Properties: The radial spoke (RS) is a T-shaped protein complex with a globular head pointing toward the central pair of microtubules and a stalk anchored on each A-tubule of the nine dynein arm-containing peripheral doublet microtubules. The head of the complex consists of Rsph1, Rsph3b, Rsph4a, and Rsph9 with Rsph4a and Rsph9 forming a compact body extending laterally with two long arms of twisted Rsph1 beta-sheets and potentially connecting dorsally via Rsph3b to the RS stalk. The two Rsph1 arms create the stretched-out configuration of the RS head complex and may enlarge the interaction of the RS with the apparatus of the central pair.

Gene Ontology: radial spoke (GO:0001534); 9+2 motile cilium (GO:0097729); cilium (GO:0005929); cilium movement (GO:0003341)